Curated chemical-gene interactions, Comparative Toxicogenomics Database
Organism: Danio rerio

Effects on cell and tissue processes:
- [the compound affects larval behavior] which affects chemosensory behavior (PMID 29094189)
- the compound affects larval behavior (PMID 29094189)
- [the compound affects larval behavior] which affects optomotor response (PMID 29094189)

Compound: 1,2-naphthoquinone (MeSH C040756)
